Proposed pathway for biosynthesis of undecaprenyl phosphate (und-P)-linked, S
Molecular Cloning and Characterization of Genes for Shigella sonnei Form I O Polysaccharide: Proposed Biosynthetic Pathway and Stable Expression in a Live Salmonella Vaccine Vector . De-Qi Xu, et al. Infect Immun. 2002 Aug;70(8):4414-4423. PMC128211, F5

Proposed pathway for biosynthesis of undecaprenyl phosphate (und-P)-linked, S. sonnei form I Ps. The pathway is based on the predicted enzymatic activities of S. sonnei 53G proteins as summarized in Table and the structural steps required for conversion of UDP-GlcNAc to the putative form I Ps precursors, UDP-l-AltNAcA and UDP-4n-d-FucNAc.
